hsa-miR-4455
Homo sapiens, miRTarBase

Content: experimentally tested microRNA to target interactions; genes are those of the organism named

Weak evidence from HITS-CLIP, PMID 19536157 (3):
LRRC10, SLC35F6, TMPRSS6

Weak evidence from HITS-CLIP, PMID 21572407 (3):
- PPP1R16B (protein phosphatase 1 regulatory subunit 16B)
- ROCK2 (Rho associated coiled-coil containing protein kinase 2)
- SLCO4C1 (solute carrier organic anion transporter family member 4C1)

Weak evidence from HITS-CLIP, PMID 23313552 (7):
APOL6, ARSK, COX6B1, KATNAL1, PLAC8, RAP2B, SLC43A3

Weak evidence from HITS-CLIP, PMID 23706177 (1):
- CPM (carboxypeptidase M)

Weak evidence from HITS-CLIP, PMID 23824327 (36):
ANO8, CACUL1, CAMK2N1, CAMK4, CD40LG, DHODH, DNAJC6, EEA1, EN2, FAXC, GRK3, KCNQ3, LHFPL6, LIPC, MOCS3, MPEG1, MTHFD1, NMNAT2, P3H2, PARP2, RAB3C, SAMD9L, SH3TC2, SIM1, SLC16A13,
TIMM29, TNR, TTLL7, TXNL4B, UBN2, WNT4, XKR6, ZDHHC20, ZNF382, ZNF556, ZNF878

Weak evidence from HITS-CLIP, PMID 24906430 (28):
- JAKMIP2 (janus kinase and microtubule interacting protein 2)
- PTCHD1 (patched domain containing 1)
- DRC5 (dynein regulatory complex subunit 5)
- CDH12 (cadherin 12)
- KCNQ5 (potassium voltage-gated channel subfamily Q member 5)
- FAM117B (family with sequence similarity 117 member B)
- ONECUT3 (one cut homeobox 3)
- PYGO1 (pygopus family PHD finger 1)
- CDK15 (cyclin dependent kinase 15)
- ZNF529 (zinc finger protein 529)
- FGF14 (fibroblast growth factor 14)
- BUB1 (BUB1 mitotic checkpoint serine/threonine kinase)
- BDH1 (3-hydroxybutyrate dehydrogenase 1)
- SEPTIN6 (septin 6)
- MAPK10 (mitogen-activated protein kinase 10)
- SBK1 (SH3 domain binding kinase 1)
- MARCHF4 (membrane associated ring-CH-type finger 4)
- TNS4 (tensin 4)
- CYP7B1 (cytochrome P450 family 7 subfamily B member 1)
- PRKCB (protein kinase C beta)
- GLI2 (GLI family zinc finger 2)
- CNTF (ciliary neurotrophic factor)
- DIPK1C (divergent protein kinase domain 1C)
- UGT2B4 (UDP glucuronosyltransferase family 2 member B4)
- LPP (LIM domain containing preferred translocation partner in lipoma)
- SPRY4 (sprouty RTK signaling antagonist 4)
- ZEB1 (zinc finger E-box binding homeobox 1)
- NR2E1 (nuclear receptor subfamily 2 group E member 1)

Weak evidence from HITS-CLIP, PMID 27418678 (13):
EFHC2, ERVMER34-1, MAP3K2, KIF1B, MBNL3, COA7, PDGFC, BCL10, TLR5, MAF, RPH3A, TMEM151B, MYO5A

Weak evidence from HITS-CLIP, PMID 28735896 (3):
KPNB1 WHAMM WNT10A

Weak evidence from PAR-CLIP, HITS-CLIP, PMID 21572407 (3):
DBT, MARCHF3, PAX5

Weak evidence from PAR-CLIP, PMID 20371350 (11):
- CASZ1 (castor zinc finger 1)
- DMD (dystrophin)
- DOCK1 (dedicator of cytokinesis 1)
- KANSL1L (KAT8 regulatory NSL complex subunit 1 like)
- KIAA1549L (KIAA1549 like)
- NCAN (neurocan)
- PGBD4 (piggyBac transposable element derived 4)
- PLEKHA1 (pleckstrin homology domain containing A1)
- TGOLN2 (trans-golgi network protein 2)
- TRAF3 (TNF receptor associated factor 3)
- ZBED3 (zinc finger BED-type containing 3)

Weak evidence from PAR-CLIP, PMID 21572407 (10):
ACP1, CBX1, CDON, EDA2R, GPBP1L1, GXYLT2, SPPL3, TBX4, VAMP4, ZC3H4

Weak evidence from PAR-CLIP, PMID 22012620 (5):
CUX2 MTRNR2L11 NUP93 PORCN SACK1C

Weak evidence from PAR-CLIP, PMID 23446348 (11):
CLEC2D, KIF1C, DIABLO, PRIM1, SF3B3, MED28, ADRM1, TMED4, MAN1A2, TYRO3, NACC2

Weak evidence from PAR-CLIP, PMID 23592263 (13):
YOD1, ZBTB35, PRRT2, SETD5, SESN2, UBE2Q1, IL2RB, HAPSTR1, AGPAT5, SYT2, CDKN1A, VANGL1, SETD1B

Weak evidence from PAR-CLIP, PMID 24398324 (2):
EEF2 NCOA3

Weak evidence from PAR-CLIP, PMID 26701625 (11):
- ARHGDIA (Rho GDP dissociation inhibitor alpha)
- CAMTA2 (calmodulin binding transcription activator 2)
- CEP170B (centrosomal protein 170B)
- CHD3 (chromodomain helicase DNA binding protein 3)
- COL1A1 (collagen type I alpha 1 chain)
- EFNB1 (ephrin B1)
- FOXK1 (forkhead box K1)
- GLIS2 (GLIS family zinc finger 2)
- MPP2 (MAGUK p55 scaffold protein 2)
- NACC1 (nucleus accumbens associated 1)
- RUSF1 (RUS family member 1)

Weak evidence from PAR-CLIP, PMID 27292025 (5):
DBNL, ZMIZ1, ZNF394, RPL23A, DPPA4
